Ligand: AM-461
Type: synthetic organic

Targets:
1. DP2 receptor [Ptgdr2] (antagonist; pIC50 8.0; mouse)
2. DP2 receptor [Ptgdr2] (antagonist; pIC50 8.1; rat)
3. DP2 receptor [PTGDR2] (antagonist; pIC50 8.3; human)